Reaction: GDP-L-fucose + Methyl alpha-D-galactopyranoside <-> GDP + Methyl-2-alpha-L-fucopyranosyl-alpha-D-galactoside (SABIO-RK)

Sus scrofa: galactoside 2-alpha-L-fucosyltransferase (EC 2.4.1.69), FUT2 (Q10982). Source: Enzymatic properties of the beta-galactoside alpha 1 leads to 2 fucosyltransferase from porcine submaxillary gland (PMID 7372640).
  Methyl alpha-D-galactopyranoside + GDP-L-fucose => GDP + Methyl-2-alpha-L-fucopyranosyl-alpha-D-galactoside; tissue submaxillary gland; cofactor Mn2+; rate law Rapid equilibrium random; pH 6, 37 °C; concentration(GDP-L-fucose) 1e-05 M, concentration(Mn2+) 0.02 M, Km(Methyl alpha-D-galactopyranoside) 0.066 M